Type: protein
Organism: Homo sapiens

Targets:
1. [this protein] up-regulates the activity of CARD10 by relocalization. PMID 31792381
2. [this protein] up-regulates the activity of TBK1 by relocalization. PMID 31792381

Regulator: TBKBP1
Identifier: A7MCY6
Protein name: TANK-binding kinase 1-binding protein 1